TOMM7 (translocase of outer mitochondrial membrane 7 homolog (yeast))
Signalling relations curated in SPIKE. Organism: Homo sapiens.

Interacts with: TOMM40 (Y2H) [PMID 12198123, 17145710]; TOMM22 (Y2H) [PMID 12198123, 17145710]